A drug group

## Class
  Neuropsychiatric agent
  DG01491  Muscarinic cholinergic receptor antagonist

The drug group described above: Pipethanate
KEGG drug group DG01255

## Members
  D08384  Pipethanate (INN)
  D01521  Pipethanate hydrochloride (JAN)
